MNXR188972: UDP-glucuronosyltransferase 1-10 precursor, microsomal

Reaction: UDP (MNXM1102128) + 16alpha,17beta-estriol 16-O-(beta-D-glucuronate) (MNXM1103684) + H(+) (MNXM1) = UDP-alpha-D-glucuronate (MNXM1104890) + 16alpha,17beta-estriol (MNXM2673)
Mass and charge balanced.
Compounds:
- UDP (MNXM1102128; chebi:58223), C9H11N2O12P2, charge -3, SMILES O=C1C=CN([C@@H]2O[C@H](COP(=O)([O-])OP(=O)([O-])[O-])[C@@H](O)[C@H]2O)C(=O)N1
- 16alpha,17beta-estriol 16-O-(beta-D-glucuronate) (MNXM1103684; chebi:136650), C24H31O9, charge -1, SMILES C[C@]12CC[C@@H]3C4=C(C=C(O)C=C4)CC[C@H]3[C@@H]1C[C@@H](O[C@@H]1O[C@H](C(=O)[O-])[C@@H](O)[C@H](O)[C@H]1O)[C@@H]2O
- H(+) (MNXM1; mnx:PROTON), H, charge 1, SMILES [H+]
- UDP-alpha-D-glucuronate (MNXM1104890; chebi:58052), C15H19N2O18P2, charge -3, SMILES O=C1C=CN([C@@H]2O[C@H](COP(=O)([O-])OP(=O)([O-])O[C@H]3O[C@H](C(=O)[O-])[C@@H](O)[C@H](O)[C@H]3O)[C@@H](O)[C@H]2O)C(=O)N1
- 16alpha,17beta-estriol (MNXM2673; chebi:27974), C18H24O3, charge 0, SMILES C[C@]12CC[C@@H]3C4=C(C=C(O)C=C4)CC[C@H]3[C@@H]1C[C@@H](O)[C@@H]2O
EC numbers: 2.4.1.17 (glucuronosyltransferase)

The same reaction in each source database:
- BiGG UGT1A8r (UDP-glucuronosyltransferase 1-10 precursor, microsomal): 16-Glucuronide-estriol + UDP C9H11N2O12P2 = Estriol c + UDP-D-glucuronate
- KEGG R04683 (UDPglucuronate beta-D-glucuronosyltransferase(acceptor-unspecific)): UDP-glucuronate + Estriol <=> UDP + 16-Glucuronide-estriol
- Rhea 52472: 16alpha,17beta-estriol + UDP-alpha-D-glucuronate = 16alpha,17beta-estriol 16-O-(beta-D-glucuronate) + UDP + H(+)
- ModelSEED rxn03202 (UDPglucuronate beta-D-glucuronosyltransferase(acceptor-unspecific); R04683): UDPglucuronate + Estriol = UDP + 16-Glucuronide-estriol
- VMH UGT1A8r: estriol + UDP-D-glucuronate => 16-Glucuronide-estriol + UDP
